SMT3, 24-methylenesterol C-methyltransferase 3 (Arabidopsis thaliana)

Lipid-related gene in the LIPID MAPS Proteome Database (LMP009668). Gene ID 843941. UniProt Q94JS4.

Synonyms: sterol methyltransferase 3
Alternate names: 24-methylenesterol C-methyltransferase 3
EC Number: 2.1.1.143
Summary: Encodes S-adenosyl-methionine-sterol-C-methyltransferase, an enzyme in the sterol biosynthetic pathway.
Catalytic Activity: S-adenosyl-L-methionine + 24-methylenelophenol = S-adenosyl-L-homocysteine + (Z)-24-ethylidenelophenol.
Function: Catalyzes the methyl transfer from S-adenosyl-methionine to the methylene group of 24-methylene lophenol to form 24- ethylidene lophenol.
Pathway: Steroid biosynthesis; sterol biosynthesis.
Similarity: Belongs to the class I-like SAM-binding methyltransferase superfamily. Erg6/SMT family. {ECO:0000255 PROSITE-ProRule:PRU01022}.
Subcellular Location: Membrane {ECO:0000305}; Single-pass membrane protein {ECO:0000305}.
KEGG pathways: Biosynthesis of secondary metabolites; Steroid biosynthesis
BioCyc pathways: plant sterol biosynthesis
GO function: 24-methylenesterol C-methyltransferase activity (IEA); sterol 24-C-methyltransferase activity (TAS)
GO process: sterol biosynthetic process (TAS)
GO component: endoplasmic reticulum (IDA); integral component of membrane (IEA)
Domains: Methyltransferase type 11; S-adenosyl-L-methionine-dependent methyltransferase; Sterol methyltransferase C-terminal